# LexA regulon

Organism: Corynebacterium efficiens YS-314
Source: RegPrecise 3
Regulator type: Transcription factor
Regulation mode: repressor
Size: 23 genes in 16 operons
Method: comparative genomics reconstruction; positions are relative to the first gene's start codon

Regulated operons:
- cg0713-dinP. Site: TGGAACACATGTTCTA at 5 (score 5.4). Genes: cg0713 (CE0627): Conserved hypothetical protein; dinP (CE0628): DNA polymerase IV.
- radA. Site: TCGAACATGTTTTTGT at -35 (score 4.4). Genes: radA (CE2524): DNA repair protein RadA.
- divS. Sites: TGGTACGAGTGTTCGA at -107 (score 4.6); TCGAACATGTGAACGA at -28 (score 5). Genes: divS (CE1822): SOS-inducible cell-division suppressor.
- cg1080. Site: TGGAACCGATGATCCA at -200 (score 3.8). Genes: cg1080 (CE1018): Predicted multicopper oxidase.
- cg0875. Site: TAGAACATACGTACAA at -41 (score 4.1). Genes: cg0875 (CE0781): Conserved hypothetical protein.
- CE1360-Cg1429. Site: CTGAACATATATTCGA at -128 (score 4.1). Genes: CE1360: hypothetical protein; Cg1429 (CE1361): conserved hypothetical protein.
- recA-recX. Site: TCGAACAGTTGTGCGT at -213 (score 5). Genes: recA (CE1849): Recombination protein RecA; recX (CE1848): Recombination regulator RecX.
- blt-cg1289. Site: TAGAAAACATGTTTGA at -80 (score 4.7). Genes: blt (CE1207): Predicted permease; cg1289 (CE1208): Predicted multidrug resistance protein.
- cg2381. Site: TAGAAAGTGTGTTCTA at -6 (score 5.1). Genes: cg2381 (CE2064): Conserved hypothetical protein.
- putP. Site: TCGTATCCATGTGCGA at -300 (score 4.2). Genes: putP (CE1262): Sodium/proline symporter.
- sbcD-sbcC. Site: TGGAACAGTTGCGCGC at -140 (score 4). Genes: sbcD (CE1265): DNA repair exonuclease SbcD; sbcC (CE1266): ATPase involved in DNA repair.
- uvrA. Site: TCGTTGGTATGTTCGA at -76 (score 4.3). Genes: uvrA (CE1507): Excinuclease ABC, subunit A.
- recN. Site: TCGGATGTGTGTGCGA at -107 (score 4.6). Genes: recN (CE1548): DNA repair protein RecN.
- dnaE2. Site: TGGAAAGAATGTTCTA at -26 (score 4.7). Genes: dnaE2 (CE0632): Error-prone DNA polymerase.
- ruvC-ruvA-ruvB. Site: TCGCAATTATGTGCTA at -37 (score 4.1). Genes: ruvC (CE1775): Crossover junction endodeoxyribonuclease RuvC (EC 3.1.22.4); ruvA (CE1774): Holliday junction DNA helicase (EC 3.6.4.12) motor protein; ruvB (CE1773): holliday junction DNA helicase RuvB (EC 3.6.4.12).
- lexA. Sites: TCGTTCACATGTTCGA at -209 (score 4.7); TCGAACACTCGTACCA at -130 (score 4.4). Genes: lexA (CE1823): SOS-response repressor LexA.

Biological process: SOS response
Effector: DNA damage
Regulator family: LexA
Regulator locus tag: CE1823
Regulog: LexA - Corynebacteriaceae
